EC 3.1.6.20: S-sulfosulfanyl-L-cysteine sulfohydrolase (BRENDA)
MetaCyc pathways: thiosulfate oxidation III (multienzyme complex); thiosulfate oxidation IV (multienzyme complex)

Friedrich, C.; Rother, D.; Bardischewsky, F.; Ouentmeier, A.; Fischer, J. Oxidation of reduced inorganic sulfur compounds by bacteria emergence of a common mechanism? (2001), Appl. Environ. Microbiol., 67, 2873-2882 .
Organisms: Paracoccus pantotrophus
Natural substrates and products: [SoxY protein]-S-(2-sulfodisulfanyl)-L-cysteine + H2O -> [SoxY protein]-S-disulfanyl-L-cysteine + sulfate; [SoxY protein]-S-sulfosulfanyl-L-cysteine + H2O -> [SoxY protein]-S-sulfanyl-L-cysteine + sulfate
Metals and ions: Mn2+ (contains Mn2+)
Localisation: periplasm
Subunits: monomer
Names used: SoxB; sulfate thiol esterase

Alam, M.; Pyne, P.; Mazumdar, A.; Peketi, A.; Ghosh, W. Kinetic enrichment of 34S during proteobacterial thiosulfate oxidation and the conserved role of SoxB in S-S bond breaking (2013), Appl. Environ. Microbiol., 79, 4455-4464 .
Organisms: Advenella kashmirensis, Hydrogenovibrio crunogenus, Paracoccus pantotrophus
Natural substrates and products: [SoxY protein]-S-(2-sulfodisulfanyl)-L-cysteine + H2O -> [SoxY protein]-S-disulfanyl-L-cysteine + sulfate [Paracoccus pantotrophus, Advenella kashmirensis, Hydrogenovibrio crunogenus]; [SoxY protein]-S-sulfosulfanyl-L-cysteine + H2O -> [SoxY protein]-S-sulfanyl-L-cysteine + sulfate [Paracoccus pantotrophus, Advenella kashmirensis, Hydrogenovibrio crunogenus]
Names used: SoxB [Paracoccus pantotrophus, Advenella kashmirensis, Hydrogenovibrio crunogenus]; sulfate thiol esterase [Paracoccus pantotrophus, Advenella kashmirensis, Hydrogenovibrio crunogenus]

Krishnani, K.; Gopikrishna, G.; Pillai, S.; Gupta, B. Abundance of sulphur-oxidizing bacteria in coastal aquaculture using soxB gene analyses (2010), Aquac. Res., 41, 1290-1301 .
Organisms: uncultured bacterium
Natural substrates and products: [SoxY protein]-S-(2-sulfodisulfanyl)-L-cysteine + H2O -> [SoxY protein]-S-disulfanyl-L-cysteine + sulfate; [SoxY protein]-S-sulfosulfanyl-L-cysteine + H2O -> [SoxY protein]-S-sulfanyl-L-cysteine + sulfate
Application: analysis (the enzyme gene is used as a marker for detection of sulfur-oxidizing bacteria in coastal sediments)
Names used: SoxB

Quentmeier, A.; Hellwig, P.; Bardischewsky, F.; Grelle, G.; Kraft, R.; Friedrich, C. Sulfur oxidation in Paracoccus pantotrophus Interaction of the sulfur-binding protein SoxYZ with the dimanganese SoxB protein (2003), Biochem. Biophys. Res. Commun., 312, 1011-1018 .
Organisms: Paracoccus pantotrophus
Natural substrates and products: [SoxYZ protein]-S-(2-sulfodisulfanyl)-L-cysteine + H2O -> [SoxYZ protein]-S-disulfanyl-L-cysteine + sulfate; [SoxYZ protein]-S-sulfosulfanyl-L-cysteine + H2O -> [SoxYZ protein]-S-sulfanyl-L-cysteine + sulfate
Metals and ions: Mn2+ (contains 2 Mn2+ ions)
Subunits: x * 58611, electrospray ionization mass spectrometry; x * 59063, calculated from amino acid sequence
Names used: SoxB

Bagchi, A.; Ghosh, T. A structural study towards the understanding of the interactions of SoxY, SoxZ, and SoxB, leading to the oxidation of sulfur anions via the novel global sulfur oxidizing (sox) operon (2005), Biochem. Biophys. Res. Commun., 335, 609-615 .
Organisms: Paracoccus pantotrophus
Natural substrates and products: [SoxY protein]-S-(2-sulfodisulfanyl)-L-cysteine + H2O -> [SoxY protein]-S-disulfanyl-L-cysteine + sulfate; [SoxY protein]-S-sulfosulfanyl-L-cysteine + H2O -> [SoxY protein]-S-sulfanyl-L-cysteine + sulfate
Metals and ions: Mn2+ (contains 2 Mn2+ ions)
Names used: SoxB; sulfate thiol esterase

Quentmeier, A.; Friedrich, C. The cysteine residue of the SoxY protein as the active site of protein-bound sulfur oxidation of Paracoccus pantotrophus GB17 (2001), FEBS Lett., 503, 168-172 .
Organisms: Paracoccus pantotrophus, Paracoccus pantotrophus GB17
Natural substrates and products: [SoxY protein]-S-(2-sulfodisulfanyl)-L-cysteine + H2O -> [SoxY protein]-S-disulfanyl-L-cysteine + sulfate [Paracoccus pantotrophus, Paracoccus pantotrophus GB17]; [SoxY protein]-S-sulfosulfanyl-L-cysteine + H2O -> [SoxY protein]-S-sulfanyl-L-cysteine + sulfate [Paracoccus pantotrophus, Paracoccus pantotrophus GB17]
Metals and ions: Mn2+ (contains 2 Mn2+ ions) [Paracoccus pantotrophus]
Subunits: monomer [Paracoccus pantotrophus]
Names used: SoxB [Paracoccus pantotrophus]

Tourova, T.; Slobodova, N.; Bumazhkin, B.; Kolganova, T.; Muyzer, G.; Sorokin, D. Analysis of community composition of sulfur-oxidizing bacteria in hypersaline and soda lakes using soxB as a functional molecular marker (2013), FEMS Microbiol. Ecol., 84, 280-289 .
Organisms: Ectothiorhodosinus mongolicus, Halothiobacillus sp., Roseinatronobacter thiooxidans, Thioalkalibacter halophilus, Thioalkalivibrio denitrificans, Thioalkalivibrio halophilus, Thioalkalivibrio jannaschii, Thioalkalivibrio nitratireducens, Thioalkalivibrio nitratis, Thioalkalivibrio paradoxus, Thioalkalivibrio thiocyanoxidans, Thioalkalivibrio versutus, Thiohalobacter thiocyanaticus, Thiohalomonas denitrificans, Thiohalophilus thiocyanatoxydans, Thiohalorhabdus denitrificans
Names used: SoxB [Thioalkalivibrio nitratireducens, Thiohalophilus thiocyanatoxydans, Halothiobacillus sp., Thioalkalivibrio paradoxus, Roseinatronobacter thiooxidans, Thiohalorhabdus denitrificans, Thiohalomonas denitrificans, Thiohalobacter thiocyanaticus, Thioalkalivibrio nitratis, Thioalkalivibrio thiocyanoxidans, Thioalkalivibrio versutus, Thioalkalivibrio denitrificans, Thioalkalivibrio halophilus, Thioalkalivibrio jannaschii, Thioalkalibacter halophilus, Ectothiorhodosinus mongolicus]

Petri, R.; Podgorsek, L.; Imhoff, J. Phylogeny and distribution of the soxB gene among thiosulfate-oxidizing bacteria (2001), FEMS Microbiol. Lett., 197, 171-178 .
Organisms: alpha proteobacterium HY-103, Aquifex aeolicus, Chlorobaculum tepidum, Chlorobaculum tepidum ATCC 49652, Chlorobaculum thiosulfatiphilum, Chlorobaculum thiosulfatiphilum DSM 249T, Guyparkeria hydrothermalis, Guyparkeria hydrothermalis DSM 7121, Halothiobacillus neapolitanus, Halothiobacillus neapolitanus DSM 581T, Hydrogenovibrio crunogenus, Hydrogenovibrio crunogenus HY-62, Marinobacter sp., Marinobacter sp. DS 40M8, Marinobacter sp. HY-106, Paracoccus pantotrophus, Paracoccus pantotrophus GB 17, Paracoccus versutus, Paracoccus versutus DSM 582T, Pelodictyon phaeoclathratiforme, Pelodictyon phaeoclathratiforme DSM 5477, Prosthecochloris vibrioformis f. thiosulfatophilum, Prosthecochloris vibrioformis f. thiosulfatophilum DSM 265, Rhodopseudomonas palustris, Rhodopseudomonas palustris CGA 009, Starkeya novella, Starkeya novella DSM 506T, Thiobacillus thioparus, Thiobacillus thioparus DSM 505T
Names used: SoxB [Rhodopseudomonas palustris, Starkeya novella, Thiobacillus thioparus, Halothiobacillus neapolitanus, Chlorobaculum tepidum, Aquifex aeolicus, Paracoccus versutus, Prosthecochloris vibrioformis f. thiosulfatophilum, Paracoccus pantotrophus, Chlorobaculum thiosulfatiphilum, Marinobacter sp., Pelodictyon phaeoclathratiforme, Guyparkeria hydrothermalis, Hydrogenovibrio crunogenus, alpha proteobacterium HY-103]

Wodara, C.; Kostka, S.; Egert, M.; Kelly, D.; Friedrich, C. Identification and sequence analysis of the soxB gene essential for sulfur oxidation of Paracoccus denitrificans GB17 (1994), J. Bacteriol., 176, 6188-6191 .
Organisms: Paracoccus denitrificans, Paracoccus denitrificans GB17
Protein: soxB (P72177) [Paracoccus denitrificans, Paracoccus denitrificans GB17]
Natural substrates and products: [SoxY protein]-S-(2-sulfodisulfanyl)-L-cysteine + H2O -> [SoxY protein]-S-disulfanyl-L-cysteine + sulfate [Paracoccus denitrificans, Paracoccus denitrificans GB17]; [SoxY protein]-S-sulfosulfanyl-L-cysteine + H2O -> [SoxY protein]-S-sulfanyl-L-cysteine + sulfate [Paracoccus denitrificans, Paracoccus denitrificans GB17]
Localisation: periplasm [Paracoccus denitrificans]
Subunits: x * 60000, SDS-PAGE [Paracoccus denitrificans]; x * 59063, mass spectrometry [Paracoccus denitrificans]; x * 60573, calculated from amino acid sequence [Paracoccus denitrificans]
pI: 4.8 (calculated from amino acid sequence) [Paracoccus denitrificans]
Cloning: expressed in Escherichia coli XL1-Blue cells [Paracoccus denitrificans]
Names used: SoxB [Paracoccus denitrificans]

Friedrich, C.G.; Quentmeier, A.; Bardischewsky, F.; Rother, D.; Kraft, R.; Kostka, S.; Prinz, H. Novel genes coding for lithotrophic sulfur oxidation of Paracoccus pantotrophus GB17 (2000), J. Bacteriol., 182, 4677-4687 .
Organisms: Paracoccus pantotrophus, Paracoccus pantotrophus GB17
Natural substrates and products: [SoxYZ protein]-S-(2-sulfodisulfanyl)-L-cysteine + H2O -> [SoxYZ protein]-S-disulfanyl-L-cysteine + sulfate [Paracoccus pantotrophus, Paracoccus pantotrophus GB17]; [SoxYZ protein]-S-sulfosulfanyl-L-cysteine + H2O -> [SoxYZ protein]-S-sulfanyl-L-cysteine + sulfate [Paracoccus pantotrophus, Paracoccus pantotrophus GB17]
Substrates and products: horse heart cytochrome c + sulfide -> ? [Paracoccus pantotrophus, Paracoccus pantotrophus GB17]; horse heart cytochrome c + thiosulfate -> ? [Paracoccus pantotrophus, Paracoccus pantotrophus GB17]
Metals and ions: Mn2+ (contains 1.75 atoms of Mn per mol enzyme) [Paracoccus pantotrophus]
Subunits: x * 59000, SDS-PAGE [Paracoccus pantotrophus]; x * 58786, calculated from amino acid sequence [Paracoccus pantotrophus]; x * 58813, electrospray ionization mass spectroscopy [Paracoccus pantotrophus]
Purification: Q Sepharose column chromatography, phenyl Sepharose column chromatography, and Sephacryl S-200 gel filtration [Paracoccus pantotrophus]
Names used: SoxB [Paracoccus pantotrophus]

Sauve, V.; Roversi, P.; Leath, K.; Garman, E.; Antrobus, R.; Lea, S.; Berks, B. Mechanism for the hydrolysis of a sulfur-sulfur bond based on the crystal structure of the thiosulfohydrolase SoxB (2009), J. Biol. Chem., 284, 21707-21718 .
Organisms: Thermus thermophilus
Protein: soxB (Q72IT0)
Natural substrates and products: [SoxY protein]-S-(2-sulfodisulfanyl)-L-cysteine + H2O -> [SoxY protein]-S-disulfanyl-L-cysteine + sulfate; [SoxY protein]-S-sulfosulfanyl-L-cysteine + H2O -> [SoxY protein]-S-sulfanyl-L-cysteine + sulfate
Metals and ions: Mn2+ (contains Mn2+)
Subunits: monomer
Crystal structure: in complex with thiosulfate and sulfate, sitting drop vapor diffusion method, using 25% (w/v) PEG 400 as precipitant
Cloning: expressed in Escherichia coli Rosetta 2 (DE3) cells
Purification: Strep-Tactin Superflow column chromatography and Superdex 200 gel filtration
Names used: SoxB; thiosulfohydrolase

Epel, B.; Schäfer, K.; Quentmeier, A.; Friedrich, C.; Lubitz, W. Multifrequency EPR analysis of the dimanganese cluster of the putative sulfate thiohydrolase SoxB of Paracoccus pantotrophus (2005), J. Biol. Inorg. Chem., 10, 636-642 .
Organisms: Paracoccus pantotrophus
Natural substrates and products: [SoxY protein]-S-(2-sulfodisulfanyl)-L-cysteine + H2O -> [SoxY protein]-S-disulfanyl-L-cysteine + sulfate; [SoxY protein]-S-sulfosulfanyl-L-cysteine + H2O -> [SoxY protein]-S-sulfanyl-L-cysteine + sulfate
Metals and ions: Mn2+ (contains 2 Mn2+ ions)
Localisation: periplasm
Subunits: x * 58611, calculated from amino acid sequence
Names used: SoxB